alginate biosynthesis II (bacterial) (MetaCyc pathway; reactions matched in BKMS-react)

- GDP-mannose 6-dehydrogenase (EC 1.1.1.132): GDP-D-mannose + 2 NAD+ + H2O = GDP-D-mannuronate + 2 NADH + 2 H+
   note: natural substrates
   ids: KEGG R00880; MetaCyc GDP-MANNOSE-6-DEHYDROGENASE-RXN; BRENDA BR29199
- mannuronan 5-epimerase (EC 5.1.3.37): (beta-D-Mannuronate)n <=> (Alginate)n
   note: natural substrates
   ids: KEGG R08693; MetaCyc RXN-9839
- mannuronan synthase (EC 2.4.1.33): GDP-alpha-D-mannuronate = mannuronan + GDP + H+
   note: natural substrates
   ids: MetaCyc ALGINATE-SYNTHASE-RXN
- no enzyme assigned: alginate + acetylated acetyl acceptor donor = acetylated alginate + non-acetylated acetyl acceptor donor
   note: natural substrates, generic
   ids: MetaCyc RXN-16462
- no enzyme assigned: mannuronan = mannuronan
   note: natural substrates
   ids: MetaCyc TRANS-RXN-269
- no enzyme assigned: acetylated alginate = acetylated alginate
   note: natural substrates
   ids: MetaCyc TRANS-RXN-270
- no enzyme assigned: acetylated acetyl acceptor donor = acetylated acetyl acceptor donor
   note: natural substrates, generic
   ids: MetaCyc TRANS-RXN-271
Gene names in square brackets are Swiss-Prot proteins with that EC number.